Type: protein
Organism: Homo sapiens

Curated causal relations that act on it:
RNF182 (E3 ubiquitin-protein ligase RNF182) destabilizes [this protein] by polyubiquitination.
  Evidence (PMID 18298843; Homo sapiens, NT2-N cell): The data indicated that RNF182 targeted [this protein] for degradation by the ubiquitin-proteosome pathway.

Regulated entity: ATP6V0C
Identifier: P27449
Protein name: V-type proton ATPase 16 kDa proteolipid subunit c